Relations of Homo sapiens ANGPTL6 in Comparative Toxicogenomics Database, through Pathway Commons
Pathway Commons computed the links between genes from records about chemicals. Many just mean that two genes share a chemical or a treatment in the cited papers.

ANGPTL6 is affected by 2-palmitoylglycerol [PMID 37199045]; 4,4'-sulfonyldiphenol [PMID 31601247]; CGP 52608 [PMID 28238834]; Resveratrol [PMID 23557933]; benzo[a]pyrene [PMID 20064835, 27901495]; cisplatin [PMID 27392435]; nickel atom [PMID 24768652, 25583101]; urethane [PMID 28818685]; valproic acid [PMID 17292431, 25979313, 29154799].
ANGPTL6 is in a complex with RORA.